Organism: Homo sapiens
Assembly: Heterodimer

Components:
- ARNT (Aryl hydrocarbon receptor nuclear translocator, UniProt P27540), 1 copy
- HIF1A (Hypoxia-inducible factor 1-alpha, UniProt Q16665), 1 copy

Reactome: R-HSA-1234130
PDB structures: 4h6j
Evidence: physical interaction evidence used in manual assertion (ECO:0000353); intact:EBI-21347130
References: PMID 27721191, PMID 30429208, PMID 23033253

Complex: Hypoxia-inducible transcription factor complex, HIF1
Complex Portal accession: CPX-7381
Also called: HIF1Alpha-HIF1Beta complex; HIF1A-HIF1B complex; HIF1A-ARNT complex

A basic helix-loop-helix-PER-ARNT-SIM (bHLH-PAS) family transcription factor complex composed of a constitutively expressed HIF-beta subunit and an oxygen-regulated HIF-alpha subunit which mediates hypoxia-dependent transcription. Binds to core DNA sequence 5'-[AG]CGTG-3' within the hypoxia response element of target gene promoters. HIF-dependent transcription is activated by insulin and mediated by the PI3K-AKT and TOR pathways and regulates the transcription of genes involved in a multitude of processes including angiogenesis, erythropoiesis, cell proliferation/survival, glucose metabolism, and iron metabolism.

Properties: The alpha and beta subunits of HIF1 are similar in structure and both contain a bHLH domain that is responsible for DNA binding, a PAS domain facilitating asymetric heterodimerization, and a C-terminal domain which recruits transcriptional coregulatory proteins. The PAS domain is usually about 120 amino acids long and folds into five-stranded antiparallel beta-sheets flanked by several alpha-helices. The PAS domain of HIF1A cooperates with the bHLH domains to establish DNA binding. Under normoxic conditions, the alpha subunit of HIF1 is hydroxylated at conserved proline residues allowing the von Hippel–Lindau protein (P40337) to recognize HIF1A and mark it for proteasomal degradation through ubiquitination.

Gene Ontology: sequence-specific DNA binding (GO:0043565); regulation of transcription by RNA polymerase II (GO:0006357); RNA polymerase II transcription regulator complex (GO:0090575); cellular response to hypoxia (GO:0071456); nucleus (GO:0005634); DNA-binding transcription factor activity (GO:0003700)